Organism: Aliivibrio salmonicida (strain LFI1238) (Vibrio salmonicida (strain LFI1238))

Member: tRNA (guanine-N(7)-)-methyltransferase, gene trmB (VSAL_I0535), UniProt B6EMU1, EC 2.1.1.33
  guanosine(46) in tRNA + S-adenosyl-L-methionine = N(7)-methylguanosine(46) in tRNA + S-adenosyl-L-homocysteine [RHEA:42708]
  Function: Catalyzes the formation of N(7)-methylguanine at position 46 (m7G46) in tRNA.
  Evidence for the pathway: by sequence model

Pathway: N(7)-methylguanine-tRNA biosynthesis (trna modification) in Aliivibrio salmonicida (strain LFI1238) (Vibrio salmonicida (strain LFI1238)).
